Reaction: ATP + 3-Phospho-D-glycerate <-> ADP + 3-Phospho-D-glyceroyl phosphate (SABIO-RK) (part 3 of 3)

Saccharomyces cerevisiae: phosphoglycerate kinase (EC 2.7.2.3), PGK1 (P00560). Source: Characterization of the structure and properties of the His 62-->Ala and Arg 38-->Ala mutants of yeast phosphoglycerate kinase: an investigation of the catalytic and activatory sites by site-directed mutagenesis and NMR (PMID 1304916).
  - ATP + 3-Phospho-D-glycerate => ADP + 3-Phospho-D-glyceroyl phosphate; recombinant; pH 7.5, 25 °C; Km(3-Phospho-D-glycerate) 0.00015 M, concentration(3-Phospho-D-glycerate) 0.01 M, concentration(ATP) 0.005 M, Vmax 0.0079 mol s^-1 g^-1, Km(ATP) 0.00015 M
  - ATP + 3-Phospho-D-glycerate => ADP + 3-Phospho-D-glyceroyl phosphate; concentration(ATP) 0.005 M, concentration(3-Phospho-D-glycerate) 0.01 M, Vmax 0.00675 mol s^-1 g^-1, Kd(3-Phospho-D-glycerate) 0.00048 ± 0.0002 M, Km(ATP) 0.00062 M, Km(3-Phospho-D-glycerate) 0.00119 M
  - 3-Phospho-D-glycerate + ATP => ADP + 3-Phospho-D-glyceroyl phosphate; Km(3-Phospho-D-glycerate) 0.00108 M, Km(ATP) 0.00087 M, Kd(3-Phospho-D-glycerate) 0.00052 ± 0.00015 M, concentration(3-Phospho-D-glycerate) 0.01 M, Vmax 1.5e-05 mol s^-1 g^-1, concentration(ATP) 0.005 M
  - 3-Phospho-D-glycerate + ATP => ADP + 3-Phospho-D-glyceroyl phosphate; activated by Sulfate; concentration(Sulfate) 0.05 M, Km(ATP) 0.00107 M, concentration(ATP) 0.005 M, Vmax 5e-06 mol s^-1 g^-1, Km(3-Phospho-D-glycerate) 0.00213 M, concentration(3-Phospho-D-glycerate) 0.01 M
  - ATP + 3-Phospho-D-glycerate => 3-Phospho-D-glyceroyl phosphate + ADP; activated by Sulfate; concentration(3-Phospho-D-glycerate) 0.01 M, Km(ATP) 0.00139 M, Vmax 0.00285 mol s^-1 g^-1, concentration(ATP) 0.005 M, Km(3-Phospho-D-glycerate) 0.00223 M, concentration(Sulfate) 0.05 M
  - ATP + 3-Phospho-D-glycerate => ADP + 3-Phospho-D-glyceroyl phosphate; activated by Sulfate; recombinant; pH 7.5, 25 °C; concentration(Sulfate) 0.05 M, concentration(3-Phospho-D-glycerate) 0.01 M, concentration(ATP) 0.005 M, Km(3-Phospho-D-glycerate) 0.00042 M, Km(ATP) 0.00034 M, Vmax 0.01427 mol s^-1 g^-1
  - ADP + 3-Phospho-D-glyceroyl phosphate => ATP + 3-Phospho-D-glycerate; activated by Phosphate; concentration(ADP) 0.0004 M, Vmax 0.03052 mol s^-1 g^-1, concentration(Phosphate) 0.05 M
  - ADP + 3-Phospho-D-glyceroyl phosphate => ATP + 3-Phospho-D-glycerate; activated by Phosphate; Vmax 0.00605 mol s^-1 g^-1, concentration(ADP) 0.0004 M, concentration(Phosphate) 0.05 M
  - 3-Phospho-D-glyceroyl phosphate + ADP => ATP + 3-Phospho-D-glycerate; activated by Phosphate; concentration(ADP) 0.0004 M, concentration(Phosphate) 0.05 M, Vmax 2.167e-05 mol s^-1 g^-1
  - 3-Phospho-D-glycerate + ATP => 3-Phospho-D-glyceroyl phosphate + ADP; concentration(1,3-Bisphospho-D-glycerate) 5e-06 to 0.00011 M, IC50(1,3-Bisphospho-D-glycerate) 9.8e-05 M
Saccharomyces cerevisiae: phosphoglycerate kinase (EC 2.7.2.3), PGK1 (P00560). Source: Perturbation of yeast 3-phosphoglycerate kinase reaction mixtures with ADP: transient kinetics of formation of ATP from bound 1,3-bisphosphoglycerate (PMID 16274241).
  - ATP + 3-Phospho-D-glycerate => ADP + 3-Phospho-D-glyceroyl phosphate; Kd(ADP) 2.8e-05 ± 3e-06 M
  - 3-Phospho-D-glycerate + ATP => 3-Phospho-D-glyceroyl phosphate + ADP; concentration(3-Phospho-D-glycerate) 5e-05 M, Kd(ADP) 0.0003 ± 0.00015 M
  - ATP + 3-Phospho-D-glycerate => 3-Phospho-D-glyceroyl phosphate + ADP; pH 7.5, 4 °C; Bmax 0.58 mol/mol, concentration(3-Phospho-D-glycerate) 5e-05 M, concentration(ATP) 0.0002 M, Km(ATP) 8e-06 M, concentration(unknown compound) 2e-05 M, rate const. 82 s^-1
  - ATP + 3-Phospho-D-glycerate => 3-Phospho-D-glyceroyl phosphate + ADP; pH 7.5, 4 °C; rate const. 92 s^-1, concentration(ATP) 0.0001 M, Bmax 0.13 to 0.17 mol/mol, Km(ADP) 7e-06 M, concentration(3-Phospho-D-glycerate) 5e-05 M, concentration(unknown compound) 1e-05 M, concentration(ADP) 5e-05 M
Saccharomyces cerevisiae: phosphoglycerate kinase (EC 2.7.2.3), PGK1 (P00560). Source: Characterisation of yeast phosphoglycerate kinase modified by mutagenesis at residue 21 (PMID 1628654).
  - 3-Phospho-D-glycerate + ATP => ADP + 3-Phospho-D-glyceroyl phosphate; rate law Michaelis-Menten; recombinant; pH 7.5, 22 °C; concentration(3-Phospho-D-glycerate) 0.03 M, concentration(Sulfate) 0.04 M, concentration(ATP) 0 to 0.01 M, Vmax 0.0075 katal g^-1, Km(ATP) 0.00033 M, Kd(ATP) 0.00015 M
  - ATP + 3-Phospho-D-glycerate => 3-Phospho-D-glyceroyl phosphate + ADP; rate law Michaelis-Menten; recombinant; pH 7.5, 22 °C; Kd(3-Phospho-D-glycerate) 0.0002 M, concentration(ATP) 0.005 M, concentration(Sulfate) 0.04 M, Vmax 0.0075 katal g^-1, concentration(3-Phospho-D-glycerate) 0 to 0.02 M, Km(3-Phospho-D-glycerate) 0.00077 M
  - 3-Phospho-D-glycerate + ATP => 3-Phospho-D-glyceroyl phosphate + ADP; concentration(ATP) 0 to 0.01 M, Km(ATP) 0.00119 M, concentration(Sulfate) 0.04 M, concentration(3-Phospho-D-glycerate) 0.03 M, Vmax 0.004183 katal g^-1
  - ATP + 3-Phospho-D-glycerate => 3-Phospho-D-glyceroyl phosphate + ADP; concentration(ATP) 0.005 M, concentration(3-Phospho-D-glycerate) 0 to 0.02 M, concentration(Sulfate) 0.04 M, Vmax 0.004183 katal g^-1, Km(3-Phospho-D-glycerate) 0.00619 M
  - 3-Phospho-D-glycerate + ATP => 3-Phospho-D-glyceroyl phosphate + ADP; Km(ATP) 0.00131 M, Vmax 0.001067 katal g^-1, concentration(ATP) 0 to 0.01 M, Kd(ATP) 0.00046 M, concentration(3-Phospho-D-glycerate) 0.03 M, concentration(Sulfate) 0.04 M
Saccharomyces cerevisiae: phosphoglycerate kinase (EC 2.7.2.3), PGK1 (P00560). Source: A model of yeast glycolysis based on a consistent kinetic characterisation of all its enzymes (PMID 23831062).
  - ADP + 3-Phospho-D-glyceroyl phosphate => 3-Phospho-D-glycerate + ATP; recombinant; pH 6.5, 30 °C; concentration(ADP) 0 to 0.005 M, kcat 58.6 s^-1, Hill coefficient(ADP) 2
  - 3-Phospho-D-glycerate + ATP => 3-Phospho-D-glyceroyl phosphate + ADP; rate law Michaelis-Menten; recombinant; pH 6.5, 30 °C; Km(3-Phospho-D-glycerate) 0.00458 M, concentration(3-Phospho-D-glycerate) 0 to 0.016 M, concentration(ATP) 0.001 M
  - ATP + 3-Phospho-D-glycerate => ADP + 3-Phospho-D-glyceroyl phosphate; rate law Michaelis-Menten; recombinant; pH 6.5, 30 °C; Km(ATP) 0.00199 M, concentration(ATP) 0 to 0.001 M, concentration(3-Phospho-D-glycerate) 0.016 M
Saccharomyces cerevisiae: phosphoglycerate kinase (EC 2.7.2.3), PGK1 (P00560). Source: A new regulatory principle for in vivo biochemistry: pleiotropic low affinity regulation by the adenine nucleotides--illustrated for the glycolytic enzymes of Saccharomyces cerevisiae (PMID 23856461).
  - 3-Phospho-D-glycerate + ATP => 3-Phospho-D-glyceroyl phosphate + ADP; rate law Michaelis-Menten; pH 6.8, 30 °C; concentration(3-Phospho-D-glycerate) 0 to 0.025 M, Vmax 0.0002017 ± 1.233e-05 mol s^-1 g^-1, concentration(ATP) 0.002 M, Km(3-Phospho-D-glycerate) 0.0013 ± 8.9e-05 M
  - 3-Phospho-D-glycerate + ATP => ADP + 3-Phospho-D-glyceroyl phosphate; rate law Michaelis-Menten; pH 6.8, 30 °C; Vmax 0.0002017 ± 1.233e-05 mol s^-1 g^-1, concentration(ATP) 0 to 0.002 M, concentration(3-Phospho-D-glycerate) 0.025 M, Km(ATP) 0.00031 ± 6.5e-05 M
  - 3-Phospho-D-glycerate + ATP => 3-Phospho-D-glyceroyl phosphate + ADP; activated by Mg2+; rate law Uncompetitive substrate inhibition; pH 6.8, 30 °C; concentration(3-Phospho-D-glycerate) 0 to 0.025 M, concentration(ATP) 0.0001 to 0.01 M, concentration(Mg2+) 0.0001 to 0.01 M, Ki(ATP) 0.016 ± 0.0026 M
  - 3-Phospho-D-glycerate + ATP => 3-Phospho-D-glyceroyl phosphate + ADP; activated by Mg2+; rate law Noncompetitive product inhibition; pH 6.8, 30 °C; concentration(3-Phospho-D-glycerate) 0 to 0.025 M, Ki(ADP) 0.0016 ± 0.00028 M, concentration(Mg2+) 0.0001 to 0.01 M, concentration(ADP) 0.0001 to 0.01 M, concentration(ATP) 0.002 M
  - 3-Phospho-D-glycerate + ATP => 3-Phospho-D-glyceroyl phosphate + ADP; activated by Mg2+; inhibited by AMP; rate law Uncompetitive inhibition; pH 6.8, 30 °C; concentration(AMP) 0.0001 to 0.01 M, concentration(Mg2+) 0.0001 to 0.01 M, Ki(AMP) 0.019 ± 0.0027 M, concentration(3-Phospho-D-glycerate) 0 to 0.025 M, concentration(ATP) 0.002 M
  - ATP + 3-Phospho-D-glycerate => 3-Phospho-D-glyceroyl phosphate + ADP; activated by Mg2+; rate law Competitive product inhibition; pH 6.8, 30 °C; Ki(ADP) 0.0033 ± 0.00046 M, concentration(3-Phospho-D-glycerate) 0.025 M, concentration(ATP) 0 to 0.002 M, concentration(ADP) 0.0001 to 0.01 M, concentration(Mg2+) 0.0001 to 0.01 M
  - ATP + 3-Phospho-D-glycerate => ADP + 3-Phospho-D-glyceroyl phosphate; activated by Mg2+; inhibited by AMP; rate law Competitive inhibition; pH 6.8, 30 °C; concentration(AMP) 0.0001 to 0.01 M, Ki(AMP) 0.0032 ± 0.00041 M, concentration(3-Phospho-D-glycerate) 0.025 M, concentration(ATP) 0 to 0.002 M, concentration(Mg2+) 0.0001 to 0.01 M
Saccharomyces cerevisiae: phosphoglycerate kinase (EC 2.7.2.3), PGK1 (P00560). Source: An NMR analysis of the binding of inhibitors to yeast phosphoglycerate kinase (PMID 2806237).
  - ATP + 3-Phospho-D-glycerate => 3-Phospho-D-glyceroyl phosphate + ADP; inhibited by 2-(p-Sulphophenylazo)-1,8-dihydroxy-3,6,-naphthalene disulphonic acid; rate law Competitive inhibition; pH 7.5, 22 °C; Kd(2-(p-Sulphophenylazo)-1,8-dihydroxy-3,6,-naphthalene disulphonic acid) 3.6e-05 ± 5e-06 M, concentration(ATP) 0.004 M, concentration(3-Phospho-D-glycerate) 0 to 0.01 M, Ki(2-(p-Sulphophenylazo)-1,8-dihydroxy-3,6,-naphthalene disulphonic acid) 0.000148 ± 1.5e-05 M
  - 3-Phospho-D-glycerate + ATP => ADP + 3-Phospho-D-glyceroyl phosphate; inhibited by Hexametaphosphate; rate law Competitive inhibition; pH 7.5, 22 °C; concentration(3-Phospho-D-glycerate) 0 to 0.01 M, Ki(Hexametaphosphate) 0.00128 ± 0.0001 M, concentration(ATP) 0.004 M, Kd(Hexametaphosphate) 5e-05 ± 7e-06 M
  - 3-Phospho-D-glycerate + ATP => 3-Phospho-D-glyceroyl phosphate + ADP; inhibited by Hydroxyethylidene bisphosphonic acid; rate law Competitive inhibition; pH 7.5, 22 °C; concentration(ATP) 0.004 M, concentration(3-Phospho-D-glycerate) 0 to 0.01 M, Ki(Hydroxyethylidene bisphosphonic acid) 0.025 ± 0.005 M
  - 3-Phospho-D-glycerate + ATP => ADP + 3-Phospho-D-glyceroyl phosphate; inhibited by Hydroxyethylidene bisphosphonic acid; rate law Competitive inhibition; pH 7.5, 22 °C; Ki(Hydroxyethylidene bisphosphonic acid) 0.023 ± 0.005 M, concentration(ATP) 0 to 0.004 M, concentration(3-Phospho-D-glycerate) 0.01 M
Saccharomyces cerevisiae: phosphoglycerate kinase (EC 2.7.2.3), PGK1 (P00560). Source: Sensitivity of yeast glycolytic enzymes to chloroquine (PMID 2845878).
  - 3-Phospho-D-glycerate + ATP => ADP + 3-Phospho-D-glyceroyl phosphate; inhibited by Chloroquine; rate law Competitive inhibition; pH 7.6; concentration(Chloroquine) 0 to 0.002 M, Ki(Chloroquine) 0.00039 M, Km(ATP) 0.00059 M, concentration(ATP) 3.3e-05 to 0.001 M
Saccharomyces cerevisiae: phosphoglycerate kinase (EC 2.7.2.3), PGK1 (P00560). Source: Yeast 3-phosphoglycerate kinase. Essential arginyl residues at the 3-phosphoglycerate binding site (PMID 350284).
  - ATP + 3-Phospho-D-glycerate => 3-Phospho-D-glyceroyl phosphate + ADP; inhibited by Phenylglyoxal; concentration(Enzyme) 2 mg/ml, rate const. 0.0004667 s^-1, concentration(Phenylglyoxal) 0.002 M
  - ADP + 3-Phospho-D-glyceroyl phosphate => ATP + 3-Phospho-D-glycerate; inhibited by Phenylglyoxal; concentration(Phenylglyoxal) 0.002 M, concentration(ADP) 9.6e-05 M, Kd(ADP) 0.00021 M, concentration(Enzyme) 3.9e-05 M
  - ATP + 3-Phospho-D-glycerate => ADP + 3-Phospho-D-glyceroyl phosphate; inhibited by Phenylglyoxal; concentration(Enzyme) 3.9e-05 M, Kd(ATP) 1.4e-05 M, concentration(Phenylglyoxal) 0.002 M
Saccharomyces cerevisiae: phosphoglycerate kinase (EC 2.7.2.3), PGK1 (P00560). Source: Binding of substrates and other anions to yeast phosphoglycerate kinase (PMID 363424).
  - 3-Phospho-D-glycerate + ATP => ADP + 3-Phospho-D-glyceroyl phosphate; Kd(ATP) 2e-05 to 3e-05 M
  - ATP + 3-Phospho-D-glycerate => ADP + 3-Phospho-D-glyceroyl phosphate; inhibited by Sulfate; Kd(ATP) 0.0002 M, concentration(Sulfate) 0.015 M
  - 3-Phospho-D-glycerate + ATP => ADP + 3-Phospho-D-glyceroyl phosphate; Kd(ATP) 9e-06 ± 1e-06 M
  - 3-Phospho-D-glycerate + ATP => 3-Phospho-D-glyceroyl phosphate + ADP; inhibited by Sulfate; Kd(Sulfate) 0.0016 ± 0.0001 M, concentration(Sulfate) 0 to 0.04 M
  - ATP + 3-Phospho-D-glycerate => ADP + 3-Phospho-D-glyceroyl phosphate; Kd(3-Phospho-D-glycerate) 1.1e-05 ± 2e-06 M
  - ATP + 3-Phospho-D-glycerate => ADP + 3-Phospho-D-glyceroyl phosphate; Kd(3-Phospho-D-glycerate) 3.2e-05 ± 3e-06 M
  - ATP + 3-Phospho-D-glycerate => ADP + 3-Phospho-D-glyceroyl phosphate; inhibited by Sulfate; Kd(Sulfate) 0.0016 ± 0.0001 M, Kd(Sulfate) 0.15 M, Kd(3-Phospho-D-glycerate) 3.2e-05 M, concentration(Sulfate) 0 to 0.03 M
  - ADP + 3-Phospho-D-glyceroyl phosphate => 3-Phospho-D-glycerate + ATP; Kd(ADP) 1e-05 ± 2e-06 M
  - 3-Phospho-D-glyceroyl phosphate + ADP => ATP + 3-Phospho-D-glycerate; Kd(ADP) 0.001 ± 0.0002 M, Kd(ADP) 4e-05 ± 5e-06 M
  - ADP + 3-Phospho-D-glyceroyl phosphate => ATP + 3-Phospho-D-glycerate; inhibited by Sulfate; concentration(Sulfate) 0 to 0.04 M, Kd(Sulfate) 0.0016 M, Kd(ADP) 0.007 M
  - 3-Phospho-D-glyceroyl phosphate + ADP => ATP + 3-Phospho-D-glycerate; concentration(3-Phospho-D-glyceroyl phosphate) 2e-07 to 3e-05 M, Kd(3-Phospho-D-glyceroyl phosphate) 5e-08 ± 2e-08 M
  - 3-Phospho-D-glyceroyl phosphate + ADP => ATP + 3-Phospho-D-glycerate; inhibited by Sulfate; Kd(Sulfate) 0.0016 ± 0.0002 M, Kd(Sulfate) 0.15 M, Kd(3-Phospho-D-glyceroyl phosphate) 6e-08 ± 1e-08 M, concentration(Sulfate) 0 to 0.05 M
  - 3-Phospho-D-glyceroyl phosphate + ADP => 3-Phospho-D-glycerate + ATP; Kd(3-Phospho-D-glycerate) 3.4e-05 ± 4e-06 M
  - ATP + 3-Phospho-D-glycerate => ADP + 3-Phospho-D-glyceroyl phosphate; inhibited by Phosphate; Kd(ATP) 0.00012 ± 4e-05 M
  - 3-Phospho-D-glycerate + ATP => 3-Phospho-D-glyceroyl phosphate + ADP; inhibited by Phosphate; Kd(3-Phospho-D-glycerate) 3.2e-05 ± 4e-06 M
  - 3-Phospho-D-glycerate + ATP => 3-Phospho-D-glyceroyl phosphate + ADP; inhibited by Phosphate; Kd(Phosphate) 0.0011 ± 0.00015 M
  - ATP + 3-Phospho-D-glycerate => ADP + 3-Phospho-D-glyceroyl phosphate; inhibited by Phosphate; Kd(Phosphate) 4.5e-05 ± 5e-06 M
  - 3-Phospho-D-glycerate + ATP => ADP + 3-Phospho-D-glyceroyl phosphate; inhibited by Sulfate; Kd(Sulfate) 4.5e-05 ± 1.5e-05 M
  - 3-Phospho-D-glycerate + ATP => 3-Phospho-D-glyceroyl phosphate + ADP; inhibited by Sulfate; Kd(Sulfate) 0.0024 ± 0.001 M
  - ATP + 3-Phospho-D-glycerate => 3-Phospho-D-glyceroyl phosphate + ADP; inhibited by Sulfate, Phosphate; Kd(Sulfate) 5e-05 ± 5e-06 M
  - ATP + 3-Phospho-D-glycerate => ADP + 3-Phospho-D-glyceroyl phosphate; inhibited by Phosphate, Sulfate; Kd(Sulfate) 0.0016 ± 0.0001 M
Saccharomyces cerevisiae: phosphoglycerate kinase (EC 2.7.2.3), PGK1 (P00560). Source: Purification of 3-phosphoglycerate kinase from diverse sources by affinity elution chromatography (PMID 367367).
  - ATP + 3-Phospho-D-glycerate => ADP + 3-Phospho-D-glyceroyl phosphate; pH 7.2, 22 °C; concentration(ATP) 0 to 0.004 M, concentration(3-Phospho-D-glycerate) 0.01 M, Km(ATP) 0.0002 M
Saccharomyces cerevisiae: phosphoglycerate kinase (EC 2.7.2.3), PGK1 (P00560). Source: Chromophoric labeling of yeast 3-phosphoglycerate kinase with an organomercurial (PMID 4609458).
  - 3-Phospho-D-glycerate + ATP => ADP + 3-Phospho-D-glyceroyl phosphate; pH 7.5, 30 °C; Km(3-Phospho-D-glycerate) 0.0003 M, Km(ATP) 0.00019 M
Saccharomyces cerevisiae: phosphoglycerate kinase (EC 2.7.2.3), PGK1 (P00560). Source: Inhibition of phosphoglycerate kinase by products and product homologues (PMID 5128739).
  - 3-Phospho-D-glycerate + ATP => 3-Phospho-D-glyceroyl phosphate + ADP; rate law Noncompetitive inhibition; pH 7.8, 25 °C; concentration(ADP) 0 to 0.001 M, Ki(ADP) 0.00017 ± 5e-05 M, concentration(3-Phospho-D-glycerate) 0.0005 to 0.005 M
  - 3-Phospho-D-glycerate + ATP => ADP + 3-Phospho-D-glyceroyl phosphate; inhibited by Mg2+; rate law Competitive inhibition; pH 7.8, 25 °C; concentration(ATP) 0.00031 to 0.0016 M, concentration(Mg2+) 0 to 0.001 M, Ki(Mg2+) 0.00022 ± 5e-05 M
  - 3-Phospho-D-glycerate + ATP => ADP + 3-Phospho-D-glyceroyl phosphate; inhibited by AMP; cofactor Mg2+; rate law Competitive inhibition; pH 7.8, 25 °C; concentration(AMP) 0 to 0.0035 M, concentration(3-Phospho-D-glycerate) 0.002 M, Ki(AMP) 0.0015 M
  - 3-Phospho-D-glycerate + ATP => ADP + 3-Phospho-D-glyceroyl phosphate; inhibited by AMP; cofactor Mg2+; rate law Noncompetitive inhibition; pH 7.8, 25 °C; Ki(AMP) 0.0015 M, concentration(AMP) 0 to 0.0035 M, concentration(Mg2+) 0 to 0.001 M, concentration(ATP) 0.001 M
  - 3-Phospho-D-glycerate + ATP => ADP + 3-Phospho-D-glyceroyl phosphate; inhibited by AMP; cofactor Mg2+; rate law Competitive inhibition; pH 7.8, 25 °C; concentration(AMP) 0 to 0.0035 M, concentration(ATP) 0.001 M, concentration(Mg2+) 0.01 M, Ki(AMP) 0.002 M, concentration(3-Phospho-D-glycerate) 0.002 M
  - 3-Phospho-D-glycerate + ATP => 3-Phospho-D-glyceroyl phosphate + ADP; inhibited by AMP; cofactor Mg2+; rate law Competitive inhibition; pH 7.8, 25 °C; concentration(Mg2+) 0.01 M, concentration(3-Phospho-D-glycerate) 0.0001 to 0.01 M, concentration(AMP) 0 to 0.0035 M, concentration(ATP) 0.001 M, Ki(AMP) 0.0015 M
  - 3-Phospho-D-glycerate + ATP => ADP + 3-Phospho-D-glyceroyl phosphate; cofactor Mg2+; rate law Competitive inhibition; pH 7.8, 25 °C; concentration(Mg2+) 0.01 M, Ki(ADP) 3.4e-05 M, concentration(3-Phospho-D-glycerate) 0.0002 M, concentration(ATP) 0.0001 to 0.0005 M, concentration(ADP) 0 to 0.001 M
  - ATP + 3-Phospho-D-glycerate => ADP + 3-Phospho-D-glyceroyl phosphate; cofactor Mg2+; rate law Competitive inhibition; pH 7.8, 25 °C; concentration(Mg2+) 0.001 M, concentration(ADP) 0 to 0.001 M, Ki(ADP) 0.00022 ± 5e-05 M, concentration(ATP) 0.00072 M
Saccharomyces cerevisiae: phosphoglycerate kinase (EC 2.7.2.3), PGK1 (P00560). Source: Site-directed mutagenesis of yeast phosphoglycerate kinase. Arginines 65, 121 and 168 (PMID 8462685).
  - ATP + 3-Phospho-D-glycerate => 3-Phospho-D-glyceroyl phosphate + ADP; rate law Michaelis-Menten; recombinant; pH 7.5, 25 °C; Km(3-Phospho-D-glycerate) 0.00077 M, kcat 343.5 s^-1, kcat/Km(3-Phospho-D-glycerate) 4.5e+05 M^-1 s^-1
  - ATP + 3-Phospho-D-glycerate => ADP + 3-Phospho-D-glyceroyl phosphate; Km(ATP) 0.00134 M, kcat 85.5 s^-1
  - 3-Phospho-D-glycerate + ATP => ADP + 3-Phospho-D-glyceroyl phosphate; Km(3-Phospho-D-glycerate) 0.00192 M, kcat 232.1 s^-1, kcat/Km(3-Phospho-D-glycerate) 1.2e+05 M^-1 s^-1
  - 3-Phospho-D-glycerate + ATP => ADP + 3-Phospho-D-glyceroyl phosphate; Km(3-Phospho-D-glycerate) 0.002 M, kcat/Km(3-Phospho-D-glycerate) 1.3e+05 M^-1 s^-1, kcat 255.7 s^-1
Saccharomyces cerevisiae: phosphoglycerate kinase (EC 2.7.2.3), PGK1 (P00560). Source: Cryoenzymic studies on yeast 3-phosphoglycerate kinase. Attempt to obtain the kinetics of the hinge-bending motion (PMID 9154937).
  - ATP + 3-Phospho-D-glycerate => ADP + 3-Phospho-D-glyceroyl phosphate; pH 7.5, 4 °C; concentration(ATP) 0.002 M, Km(3-Phospho-D-glycerate) 0.000118 ± 3.2e-05 M, kcat/Km(3-Phospho-D-glycerate) 2.6e+05 ± 8e+04 M^-1 s^-1, kcat 31 ± 3 s^-1
  - ATP + 3-Phospho-D-glycerate => ADP + 3-Phospho-D-glyceroyl phosphate; pH 7.5, 4 °C; kcat/Km(3-Phospho-D-glycerate) 1.7e+05 ± 2e+04 M^-1 s^-1, concentration(ATP) 0.002 M, Km(3-Phospho-D-glycerate) 1.6e-05 ± 2e-06 M, kcat 2.7 ± 0.1 s^-1
Salmo trutta: phosphoglycerate kinase (EC 2.7.2.3). Source: Purification of 3-phosphoglycerate kinase from diverse sources by affinity elution chromatography (PMID 367367).
  - ATP + 3-Phospho-D-glycerate => 3-Phospho-D-glyceroyl phosphate + ADP; tissue muscle; pH 7.2, 22 °C; concentration(3-Phospho-D-glycerate) 0.01 M, concentration(ATP) 0 to 0.004 M, Km(ATP) 0.0003 M
Spinacia oleracea: phosphoglycerate kinase (EC 2.7.2.3), P29409. Source: Purification of 3-phosphoglycerate kinase from diverse sources by affinity elution chromatography (PMID 367367).
  - 3-Phospho-D-glycerate + ATP => ADP + 3-Phospho-D-glyceroyl phosphate; tissue leaf; pH 7.2, 22 °C; Km(ATP) 0.00035 M, concentration(ATP) 0 to 0.004 M, concentration(3-Phospho-D-glycerate) 0.01 M
Sulfolobus solfataricus: phosphoglycerate kinase (EC 2.7.2.3), pgk (P50317). Source: Intermediate instability at high temperature leads to low pathway efficiency for an in vitro reconstituted system of gluconeogenesis in Sulfolobus solfataricus (PMID 23865479).
  - ATP + 3-Phospho-D-glycerate => 3-Phospho-D-glyceroyl phosphate + ADP; rate law Ordered Bi Bi; recombinant; pH 6.5, 70 °C; concentration(ADP) 0 to 0.005 M, concentration(ATP) 0 to 0.04 M, Km(ATP) 0.009685 M, Km(3-Phospho-D-glycerate) 0.000541 M, Km(3-Phospho-D-glyceroyl phosphate) 0.00559 M, Ki(ADP) 0.001142 M, Km(ADP) 8.5e-05 M, concentration(3-Phospho-D-glyceroyl phosphate) 0 to 0.006 M, Vmax 0.0005007 mol s^-1 g^-1, Vmax 0.0002887 mol s^-1 g^-1, concentration(3-Phospho-D-glycerate) 0 to 0.015 M
Sus scrofa: phosphoglycerate kinase (EC 2.7.2.3), PGK1 (Q7SIB7). Source: Purification of 3-phosphoglycerate kinase from diverse sources by affinity elution chromatography (PMID 367367).
  - ATP + 3-Phospho-D-glycerate => ADP + 3-Phospho-D-glyceroyl phosphate; tissue muscle; pH 7.2, 22 °C; concentration(ATP) 0 to 0.004 M, Km(ATP) 0.00033 M, concentration(3-Phospho-D-glycerate) 0.01 M
Thermotoga maritima: phosphoglycerate kinase (EC 2.7.2.3).
  - ATP + 3-Phospho-D-glycerate => 3-Phospho-D-glyceroyl phosphate + ADP; pH 6, 40 °C; specific enz. activity 0.005833 katal g^-1, concentration(ATP) 0.0022 M, Km(3-Phospho-D-glycerate) 0.0003 M, concentration(3-Phospho-D-glycerate) 0 to 0.007 M
Thermotoga maritima: phosphoglycerate kinase (EC 2.7.2.3), pgk/tpi (P36204). Source: Recombinant phosphoglycerate kinase from the hyperthermophilic bacterium Thermotoga maritima: catalytic, spectral and thermodynamic properties (PMID 9665854).
  - ATP + 3-Phospho-D-glycerate => ADP + 3-Phospho-D-glyceroyl phosphate; recombinant; pH 6, 40 °C; Km(3-Phospho-D-glycerate) 0.0004 M, concentration(3-Phospho-D-glycerate) 0 to 0.007 M, specific enz. activity 0.006 katal g^-1, concentration(ATP) 0.0022 M
Thylogale billardieri: phosphoglycerate kinase (EC 2.7.2.3). Source: Purification of 3-phosphoglycerate kinase from diverse sources by affinity elution chromatography (PMID 367367).
  - ATP + 3-Phospho-D-glycerate => ADP + 3-Phospho-D-glyceroyl phosphate; tissue muscle; pH 7.2, 22 °C; Km(ATP) 0.00023 M, concentration(3-Phospho-D-glycerate) 0.01 M, concentration(ATP) 0 to 0.004 M
Trichosurus vulpecula: phosphoglycerate kinase (EC 2.7.2.3). Source: Purification of 3-phosphoglycerate kinase from diverse sources by affinity elution chromatography (PMID 367367).
  - ATP + 3-Phospho-D-glycerate => 3-Phospho-D-glyceroyl phosphate + ADP; tissue muscle; pH 7.2, 22 °C; Km(ATP) 0.0003 M, concentration(ATP) 0 to 0.004 M, concentration(3-Phospho-D-glycerate) 0.01 M
Turbatrix aceti: phosphoglycerate kinase (EC 2.7.2.3). Source: Phosphoglycerate kinase from young and old Turbatrix aceti (PMID 974101).
  - ATP + 3-Phospho-D-glycerate => ADP + 3-Phospho-D-glyceroyl phosphate; pH 7.5, 30 °C; Km(3-Phospho-D-glycerate) 0.001 ± 0.0002 M, concentration(3-Phospho-D-glycerate) 0.01 M, Km(ATP) 0.00026 ± 3e-05 M, concentration(ATP) 0.005 M, Vmax 0.01083 to 0.0125 mol s^-1 g^-1
  - 3-Phospho-D-glycerate + ATP => ADP + 3-Phospho-D-glyceroyl phosphate; pH 7.5, 30 °C; Km(3-Phospho-D-glycerate) 0.0009 ± 0.0002 M, concentration(3-Phospho-D-glycerate) 0.01 M, Km(ATP) 0.00052 ± 4e-05 M, Vmax 0.005 to 0.006667 mol s^-1 g^-1, concentration(ATP) 0.005 M
Vombatus ursinus: phosphoglycerate kinase (EC 2.7.2.3). Source: Purification of 3-phosphoglycerate kinase from diverse sources by affinity elution chromatography (PMID 367367).
  - ATP + 3-Phospho-D-glycerate => ADP + 3-Phospho-D-glyceroyl phosphate; tissue muscle; pH 7.2, 22 °C; concentration(ATP) 0 to 0.004 M, concentration(3-Phospho-D-glycerate) 0.01 M, Km(ATP) 0.00029 M
Zymomonas mobilis: phosphoglycerate kinase (EC 2.7.2.3), pgk (P09404). Source: Isolation and properties of the glycolytic enzymes from Zymomonas mobilis. The five enzymes from glyceraldehyde-3-phosphate dehydrogenase through to pyruvate kinase (PMID 3026343).
  - ATP + 3-Phospho-D-glycerate => ADP + 3-Phospho-D-glyceroyl phosphate; rate law Hill Cooperativity; recombinant; pH 6.5, 25 °C; concentration(ATP) 0.001 M, S_half(ATP) 0.0011 M, Hill coefficient(ATP) 0.85, Vmax 0.01333 mol s^-1 g^-1, concentration(3-Phospho-D-glycerate) 0.005 M
  - ATP + 3-Phospho-D-glycerate => ADP + 3-Phospho-D-glyceroyl phosphate; rate law Hill Cooperativity; recombinant; pH 6.5, 25 °C; Vmax 0.01333 mol s^-1 g^-1, concentration(ATP) 0.001 M, Hill coefficient(3-Phospho-D-glycerate) 0.85, S_half(3-Phospho-D-glycerate) 0.0015 M, concentration(3-Phospho-D-glycerate) 0.005 M